Organism: Arabidopsis thaliana
Assembly: Heterotetramer

Components:
jasmonates (CHEBI:24937), 1 copy
zinc(2+) (CHEBI:29105), 3 copies
COI1 (Coronatine-insensitive protein 1, UniProt O04197), 1 copy
ASK10 (SKP1-like protein 10, UniProt Q9LSX8), 1 copy
RBX1B (RING-box protein 1b, UniProt Q9M2B0), 1 copy
CUL2 (Cullin-2, UniProt Q9SRZ0), 1 copy

EC: 2.3.2.27
Evidence: biological system reconstruction evidence based on inference from background scientific knowledge used in manual assertion (ECO:0005547)
References: PMID 21554755, PMID 20927106

Complex: SCF(COI1) ubiquitin ligase complex, variant CUL2-RBX1B-ASK10
Complex Portal accession: CPX-1503
Also called: CRL1 complex; Cullin-RING Ligase 1 complex; Cullin-RING ubiquitin Ligase 1 complex; Cullin-Really Interesting New Gene E3 Ligase 1; Cullin-RING E3 ubiquitin ligase 1; SCF-COI1 ubiquitin-ligase complex

SCF(COI1) is a member of the SCF (Skp1-Cullin-F-box) E3 ubiquitin ligase family, which catalyse the last step of ubiquitination cascade, promoting transfer of ubiquitin from an E2 enzyme to form a covalent bond with a substrate lysine. It perceives jasmonate signal and degrades Jasmonate ZIM Domain (JAZ) proteins, which repress the transcription factor MYC2 (Q39204) that binds to cis-acting elements of jasmonate response genes.

Properties: CUL2 is rigid and elongated and functions as a scaffold in the complex. ASK10 binds to the N-terminal Cullin repeat region 1 of CUL2 (CR1) and acts as an adapter recruiting the F-box protein COI1 which binds jasmonate and the substrate JAZ proteins. RBX1B binds to the C-terminal cullin-homology domain of CUL2 (CH) and recruits the E2 enzyme. N-terminal tri-helical F-box motif of COI1 binds to ASK10 via its C-terminal horseshoe-shaped solenoid domain formed by 18 tandem leucine-rich repeats (LRR). The top surface of the COI1 LRR domain has three long intra-repeat loops (loop-2, loop-12 and loop-14) that are involved in hormone and polypeptide substrate binding. The short Glu200-Val220 sequence of JAZ family protein TIFY10A (Q9LMA8) functions as the JAZ1 degron. Inositol pentakisphosphate functions as a cofactor of COI1 and potentiates jasmonate perception by the complex.

Gene Ontology: SCF ubiquitin ligase complex (GO:0019005); jasmonic acid mediated signaling pathway (GO:0009867); response to jasmonic acid (GO:0009753)